Organism: Homo sapiens
Source: Phospho.ELM

Substrates and sites (6):
- STXBP2 (syntaxin binding protein 2): T572 EVLIGSSHILTPTRFLDDLKA; PMID 17716669
- SRC (SRC proto-oncogene, non-receptor tyrosine kinase): S75 GGFNSSDTVTSPQRAGPLAGG; PMID 10544291
- MEF2A (myocyte enhancer factor 2A): S408 QNISIKSEPISPPRDRMTPSG; PMID 12691662
- CDK5R1 (cyclin dependent kinase 5 regulatory subunit 1): S8 MGTVLSLSPSYRKATLFE; T138 APHPAVTSAGTPKRVIVQAST; PMID 18326489
- PSEN1 (presenilin 1): T354 RDSHLGPHRSTPESRAAVQEL; PMID 12056836
- PPP1R2 (protein phosphatase 1 regulatory inhibitor subunit 2): T73 YGLMKIDEPSTPYHSMMGDDE; PMID 11320080

Kinase or kinase group: CDK5 (cyclin dependent kinase 5)
